Reaction: H(+) (MNXM1) + N-methyl-4-pyridone-3-carboxamide (MNXM63841) + H2O2 (MNXM732620) = 1-methylnicotinamide (MNXM2172) + O2 (MNXM735438) + H2O (WATER)
Mass and charge balanced.
Compounds:
- H(+) (MNXM1; mnx:PROTON), H, charge 1, SMILES [H+]
- N-methyl-4-pyridone-3-carboxamide (MNXM63841; chebi:27838), C7H8N2O2, charge 0, SMILES CN1C=CC(=O)C(C(N)=O)=C1
- H2O2 (MNXM732620; chebi:16240), H2O2, charge 0, SMILES [H]OO[H]
- 1-methylnicotinamide (MNXM2172; chebi:16797), C7H9N2O, charge 1, SMILES C[N+]1=CC=CC(C(N)=O)=C1
- O2 (MNXM735438; chebi:15379), O2, charge 0, SMILES O=O
- H2O (WATER; mnx:WATER), H2O, charge 0, SMILES [H]O[H]

The same reaction in each source database:
- KEGG: 1-Methylnicotinamide + Oxygen + H2O <=> N1-Methyl-4-pyridone-5-carboxamide + Hydrogen peroxide + H+
- ModelSEED: H2O + O2 + 1-Methylnicotinamide = H2O2 + H+ + 1-Methyl-4-pyridone-3-carboximide
- VMH: Water + O2 + 1-methylnicotinamide => Hydrogen peroxide + h + N1-Methyl-4-Pyridone-5-Carboxamide

Names: aldehyde:oxygen oxidoreductase; Aldehyde:oxygen oxidoreductase; R04085; aldehyde oxidase
EC numbers: 1.2.3.1 (aldehyde oxidase)
Source identifiers: KEGG R04085, ModelSEED rxn11592, VMH HMR_7677
MetaNetX MNXR108646
